Pcdhgb5 (MGI:MGI:1935196)
Organism: Mus musculus
Type: Gene Ontology causal activity model

Annotated activities:
- Pcdhgb5 has no recorded molecular function [GO_REF:0000015]
Other statements:
- Pcdhgb5 (located in membrane) [PMID 15347688]